Schematic representation shows ovarian and nonovarian actions of FSH
Extragonadal FSH Receptor: Is It Real?. T. Rajendra Kumar. Biol Reprod. 2014 Oct;91(4):99. PMC4435034, F1

Schematic representation shows ovarian and nonovarian actions of FSH. In the classical endocrine pathway, FSH is secreted from pituitary gonadotrophs and acts via FSHRs on ovarian granulosa cells. Stilley and colleagues used a mAB and identified FSHR expression in multiple nonovarian human tissues during nonpregnancy and pregnancy conditions as listed in the box []. Interestingly, they found genes encoding FSH subunits are expressed locally within several regions of the female reproductive tract suggesting the possibility of an FSH/FSHR-mediated autocrine signaling. Stilley et al. also observed FSHR expression in mouse placental labyrinth zone and defects in feto-placental units in Fshr+/− and Fshr−/− mice. Ov, ovary; U, uterus.

Possible Homo sapiens genes, matched automatically to the figure's text: FSHR, FSHB, CGA
